docosapentaenoic acid
Homo sapiens, Comparative Toxicogenomics Database, MeSH C026219

Docosapentaenoic acid affects the expression of protein:
- CRP (PMID 22113248)

Docosapentaenoic acid binds to protein:
- RXRA (PMID 16258897)
